Pathway figure: Mutual interactions of expression of the genes examined with qPCR and shown in ,  and
Paper: Real Microgravity Influences the Cytoskeleton and Focal Adhesions in Human Breast Cancer Cells. Mohamed Zakaria Nassef, et al. Int J Mol Sci. 2019 Jul;20(13):3156. PMC6651518, Figure 10
Text mining of the figure suggests these Homo sapiens genes: VCL, TUBB1, LAMA1, MSN, CXCL8, PTK2, CAV2, CDH1, FN1, IL6, TLN1, LAMA3, VEGFA, RDX, TIMP1, ACTB

Caption: Mutual interactions of expression of the genes examined with qPCR and shown in , and . + Signs indicate an activity-enhancing effect and red lines indicate inhibition. The interaction networks were created using Elsevier Pathway Studio v11.
